Curated chemical-gene interactions, Comparative Toxicogenomics Database
Organism: Rattus norvegicus

Interactions in context:
- MGLL protein affects the chemical synthesis of and affects the abundance of the compound (PMID 18297109)
- PTGS2 protein affects the chemical synthesis of and affects the abundance of the compound (PMID 18297109)

Compound: prostaglandin E2 glyceryl ester (MeSH C518978)
